Pathway figure: Four methanogenic pathways of Methanosarcina
Paper: Genetic, Biochemical, and Molecular Characterization of Methanosarcina barkeri Mutants Lacking Three Distinct Classes of Hydrogenase. Thomas D. Mand, et al. J Bacteriol. 2018 Oct 15;200(20):e00342-18. PMC6153667, FIG 2

Caption: Four methanogenic pathways of Methanosarcina. Each pathway shares a common step in the reduction of methyl-CoM to methane; however, they differ in the route used to form methyl-CoM and in the source of electrons used for its reduction to methane. The CO2 reduction pathway (red arrows) involves the reduction of CO2 to methane using electrons derived from the oxidation of H2, while the methylotrophic pathway (light blue arrows) involves disproportionation of C1 substrates to methane and CO2. These two pathways share many steps, with overall metabolic flux occurring in opposite directions (shown by red- and light blue-shaded arrows). In the aceticlastic pathway (green arrows), acetate is split into a methyl group and an enzyme-bound carbonyl moiety (shown in brackets) by the enzyme acetyl-CoA decarbonylase/synthase (ACDS). The latter is oxidized to CO2, producing reduced ferredoxin that provides electrons for reduction of the methyl group to methane. Lastly, in the methyl reduction pathway (dark blue arrows), C1 compounds are reduced to CH4 using electrons derived from H2 oxidation. Dashed lines depict the diffusion of H2, which occurs during the transfer of electrons between the oxidative and reductive portions of the methylotrophic and aceticlastic pathways. The steps catalyzed by the Frh, Vht, and Ech hydrogenases are indicated. Note that in wild-type M. barkeri, hydrogenases are involved in all four pathways. Abbreviations: Hdr, heterodisulfide reductase; MF, methanofuran; H4SPT, tetrahydrosarcinapterin; CoM, coenzyme M; CoB, coenzyme B; CoM-S-S-CoB, heterodisulfide of CoM and CoB; Fdox and Fdred, oxidized and reduced ferredoxin, respectively; F420ox and F420red, oxidized and reduced cofactor F420, respectively; MPox and MPred, oxidized and reduced methanophenazine, respectively.
